Pathway: FMN biosynthesis
Organism: Methanoregula boonei (strain DSM 21154 / JCM 14090 / 6A8)

Class: Cofactor biosynthesis

Sub-pathway: FMN from riboflavin (CTP route)
Step 1 of 1: Riboflavin kinase, gene ribK (Mboo_0159), UniProt A7I4M1, EC 2.7.1.161
  riboflavin + CTP = CDP + FMN + H(+) [RHEA:25021]
  Cofactors: Mg(2+)
